Characterised fungal biosynthetic genes: FR901379 (FunBGCs)

Organism: Coleophoma empetri

Genes, in cluster order
- mcfK (WOZ30797.1): 2OG-Fe(II)-dependent dioxygenase McfK

References: PMID 36879280